MNXR148356: tRNA-guanine:queuine tRNA-ribosyltransferase

Reaction: queuine (MNXM1104274) + tRNA guanine (MNXM735038) = tRNA queuine (MNXM728026) + guanine (MNXM733114)
Not balanced or not checked.
Compounds:
- queuine (MNXM1104274; chebi:17433), C12H15N5O3, charge 0, SMILES NC1=NC2=C(C(=O)N1)C(CN[C@H]1C=C[C@H](O)[C@@H]1O)=CN2
- tRNA guanine (MNXM735038; seedM:cpd11985)
- tRNA queuine (MNXM728026; seedM:cpd11986)
- guanine (MNXM733114; chebi:16235), C5H5N5O, charge 0, SMILES NC1=NC2=C(N=CN2)C(=O)N1
EC numbers: 2.4.2.29 (tRNA-guanosine(34) preQ1 transglycosylase)

The same reaction in each source database:
- ModelSEED rxn06485 (tRNA-guanine:queuine tRNA-ribosyltransferase; R03789; tRNA-guanosine34:queuine tRNA-D-ribosyltransferase): Base Q + tRNA guanine = Guanine + tRNA queuine
